# trehalose biosynthesis VI (PWY-5983)

Organism: Pseudomonas aeruginosa PAO1
Source: PAMDB

## Proteins
probable trehalose synthase (PA2152)

## Metabolites
alpha,alpha-trehalose; H+